# Deglymidodrine
KEGG compound C21521
Also called: Desglymidodrine; DMAE; 2-Amino-1-(2,5-dimethoxyphenyl)ethanol

Properties
  Formula: C10H15NO3
  Exact mass: 197.1052
  Mol weight: 197.23

Classification
  Prodrugs [br08324.html]

Cross-references
  CAS: 3600-87-1
  PubChem: 336445159
